Reaction: CO2 (MNXM13) + [Protein]-S8-aminomethyldihydrolipoyllysine (MNXM740462) = glycine (MNXM29) + Lipoylprotein (MNXM741249)
Not balanced or not checked.

The same reaction in each source database:
- KEGG: Glycine + Lipoylprotein <=> [Protein]-S8-aminomethyldihydrolipoyllysine + CO2

Names: glycine:lipoylprotein oxidoreductase (decarboxylating and acceptor-aminomethylating); glycine dehydrogenase (aminomethyl-transferring)
EC numbers: 1.4.4.2 (glycine dehydrogenase (aminomethyl-transferring))
Source identifiers: KEGG R03425
MetaNetX MNXR144961
